Pathway figure: Genome-Scale RNA–Interference Screen Identifies RRAS Signaling as a Pathologic Feature of Huntington's Disease
Paper: A Genome-Scale RNA–Interference Screen Identifies RRAS Signaling as a Pathologic Feature of Huntington's Disease. John P. Miller, et al. PLoS Genet. 2012 Nov;8(11):e1003042. PMC3510027, F2
Possible Homo sapiens genes, matched automatically to the figure's text: FABP1, IL18BP, APTX, CD4, HGD, PPP2R1B, MKI67, NR3C1, MED14, CAPN2, LTBR, RAB20, NR2F6, NR3C2, DIABLO, DAXX, NR4A1, LHCGR, HTT, CASP3, BACE1, GRIN2B, APP, LDLRAP1, ADAM9, PHEX

Caption: (A) IPA network of the HD suppressor genes that could be directly connected to each other without intervening nodes. This network was constructed using data from all Ingenuity model organisms. Huntingtin (HTT) was manually added to this network, and its connections colored red. Functions of nodes are indicated with icons. “Direct Relationship” (solid lines) indicates direct physical contact between two molecules, e.g. binding or phosphorylation. “Indirect Relationship” (dotted lines) indicates a functional interaction that does not require physical contact between the two molecules, e.g. signaling events. See also .
